MNXR183480: reaction in the MetaNetX namespace

Reaction: 5'-deoxyadenosine (MNXM1103313) + [Ribosomal protein uS12]-3-thioaspartate (MNXM147897) + L-methionine (MNXM738804) = S-adenosyl-L-methionine (MNXM1363767) + Sulfur donor (MNXM4111) + Protein aspartate (MNXM740266)
Not balanced or not checked.

The same reaction in each source database:
- ModelSEED rxn40399: S-Adenosyl-L-methionine + Peptide L-aspartate + S-donor = L-Methionine + 5'-Deoxyadenosine + [Ribosomal protein S12]-3-thioaspartate
